Organism: Homo sapiens
Category: Metabolite Pathway / Metabolic

Summary
Tetryzoline is a drug that is not metabolized by the human body as determined by current research and biotransformer analysis. Tetryzoline passes through the liver and is then excreted from the body mainly through the kidney.

Proteins
Solute carrier organic anion transporter family member 1B1 (SLCO1B1, Q9Y6L6)

Compounds and other labels in the diagram
Liver

References
PMID 29126136, PMID 10358072, PMID 10601278, PMID 10644574

Pathway: Tetryzoline Drug Metabolism (SMP0130839, PW132507)